Lipoprotein biosynthesis (diacylglyceryl transfer) in Bacillus cytotoxicus (strain DSM 22905 / CIP 110041 / 391-98 / NVH 391-98)

Class: Protein modification

Member: Phosphatidylglycerol--prolipoprotein diacylglyceryl transferase, gene lgt (Bcer98_3705), UniProt A7GUU4, EC 2.5.1.145
  L-cysteinyl-[prolipoprotein] + a 1,2-diacyl-sn-glycero-3-phospho-(1'-sn-glycerol) = an S-1,2-diacyl-sn-glyceryl-L-cysteinyl-[prolipoprotein] + sn-glycerol 1-phosphate + H(+) [RHEA:56712]
  Location: Cell membrane; Multi-pass membrane protein
  Evidence for the pathway: by sequence model
